pyruvate fermentation to acetate VIII

Source: MetaCyc pathway diagram

Identifier: PWY-5768

Processes:
1. H+ + pyruvate => acetaldehyde + CO2
   catalysed by: PDC [cytoplasm] (inhibited by potassium chloride [cytoplasm], K+ [cytoplasm]); pyruvate decarboxylase 3; Pdc; pyruvate decarboxylase 2; pyruvate decarboxylase 1; pyruvate decarboxylase; pyruvate decarboxylase / pyruvate ferredoxin oxidoreductase (PorG, PorB, PorD, PorA); Cre03.g165700.t1.2
2. acetaldehyde + NADP+ + H2O => 2 H+ + acetate + NADPH
   catalysed by: magnesium-activated aldehyde dehydrogenase, cytosolic; AldB
